Caption: Binding of LXA4 to FPR2 receptor results in the activation of many intracellular signaling pathways. Depending on the cell type, LXA4 have different effects on PI3K/AKT signaling pathway. In macrophages, lipoxins have an anti-inflammatory effect through the activation of PI3K/AKT pathways which leads to an increase in their life span. By increasing cytosolic calcium levels, LXA4 is involved in the recruitment of neutrophils at the site of inflammation. LXA4 controls the synthesis of pro-inflammatory cytokines by inhibiting the activation of the NF-κB and by increasing the SOCS mRNA level. By inhibiting the activation of transcription factors including NFkB and AP-1, LXA4 up-regulates the levels of Nrf2 and PPARγ—factors which suppress the expression of pro-inflammatory genes. LXA4 Lipoxin A4, NF-κB nuclear factor-κB, SOCS cytokine signaling suppressors, AP-1 activator protein 1, Nrf-2 nuclear factor erythroid 2-related factor 2, PPARγ peroxisome proliferator-activated receptor gamma
Paper: Formyl peptide receptor 2, as an important target for ligands triggering the inflammatory response regulation: a link to brain pathology. Kinga Tylek, et al. Pharmacol Rep. 2021;73(4):1004-1019. PMC8413167, F3
Pathway figure: Formyl peptide receptor 2, as an important target for ligands triggering the inflammatory response regulation: a link to brain pathology
